Complex: Myosin class I complex, MYO3 variant
Organism: Saccharomyces cerevisiae S288C
Complex Portal accession: CPX-1500
Also called: Myosin class 1 complex

Responsible for endocytic internalization. Required for proper actin cytoskeleton assembly polarization via the formation of actin patches. The myosin heavy chain motor domain mediates the ATP-dependent interaction with the F-actin cytoskeleton. The myosin neck region with the bound light chains acts as a rigid lever arm that amplifies movements within the myosin motor domain into a large mechanical stroke that directionally propels the myosin along the actin filament. The C-terminal extension (long-tail) of Myosin-5 can trigger Arp2/3 complex (CPX-607)-dependent actin polymerization.

Gene Ontology: microfilament motor activity (GO:0000146); actin binding (GO:0003779); ATP binding (GO:0005524); ATPase activity (GO:0016887); positive regulation of Arp2/3 complex-mediated actin nucleation (GO:2000601); endocytosis (GO:0006897); myosin I complex (GO:0045160); actin cortical patch (GO:0030479)

Components:
1. CMD1 (Calmodulin, UniProt P06787)
2. MYO3 (Myosin-3, UniProt P36006)

Evidence: biological system reconstruction evidence based on paralogy evidence used in manual assertion (ECO:0005546)
References: PMID 24467403